MNXR172410: reaction in the MetaNetX namespace

Reaction: mTOR_Raptor (MNXM1099886) = Raptor (MNXM1099887) + mTOR (MNXM1099888)
Not balanced or not checked.
Compounds:
- mTOR_Raptor (MNXM1099886; sabiorkM:30425)
- Raptor (MNXM1099887; sabiorkM:30426)
- mTOR (MNXM1099888; sabiorkM:30427)

The same reaction in each source database:
- SABIO-RK 14564: Raptor + mTOR = mTOR_Raptor
